MNXR124093: uridyl removing enzyme

Reaction: UTP (MNXM1101474) + a PII protein (MNXM11680) = diphosphate (MNXM11) + a uridylylated PII protein (MNXM22405)
Not balanced or not checked.
EC numbers: 2.7.7.59 ([protein-PII] uridylyltransferase)

The same reaction in each source database:
- MetaCyc URITRANS-RXN: a PII protein + UTP => a uridylylated PII protein + diphosphate
- ModelSEED rxn27431 (uridyl removing enzyme; PII uridylyl-transferase; URITRANS-RXN.c; UTP:[protein-PII] uridylyltransferase; [protein-PII] uridylyltransferase): UTP + Gln-B = PPi + URIDYLYL-PROTEIN-PII
